Reaction: H(+) (MNXM1) + butanoate (MNXM458) + phosphate (MNXM9) = butanoyl phosphate (MNXM2105) + H2O (WATER)
Mass and charge balanced.
Compounds:
- H(+) (MNXM1; mnx:PROTON), H, charge 1, SMILES [H+]
- butanoate (MNXM458; chebi:17968), C4H7O2, charge -1, SMILES CCCC(=O)[O-]
- phosphate (MNXM9; chebi:43474), HO4P, charge -2, SMILES [H]OP(=O)([O-])[O-]
- butanoyl phosphate (MNXM2105; chebi:58079), C4H7O5P, charge -2, SMILES CCCC(=O)OP(=O)([O-])[O-]
- H2O (WATER; mnx:WATER), H2O, charge 0, SMILES [H]O[H]

The same reaction in each source database:
- SABIO-RK: H2O + Butanoyl phosphate = Phosphate + Butanoate

Names: acylphosphatase
EC numbers: 3.6.1.7 (acylphosphatase)
Source identifiers: SABIO-RK 12500
MetaNetX MNXR131379
